Candidate Homo sapiens genes, from OCR of the figure and alias matching: CCKAR, JAK2, RHOA, C3, STAT3, ATF1

Caption: Proposed signal transduction pathways in NG following receptor activation with leptin and CCK-8. There are two potential pathways for phosphorylation of STAT3. Leptin activates JAK2 phosphorylation at tyrosine 1138, which directly phosphorylates STAT3, or leptin activates PI3K via the insulin receptor substrate, leading to STAT3 phosphorylation. CCK-8 activates PI3K via Src and RhoA, which leads to phosphorylation of STAT3, suggesting that PI3K is central to the synergistic leptin/CCK STAT3 phosphorylation. The MAPK inhibitor PD98059 had no effect on leptin and CCK-8 synergism, suggesting that the leptin/CCK-8-stimulated MAPK/ERK1/2 pathway was not involved in STAT3 phosphorylation. STAT3 usually acts by stimulating the transcription of target genes, but the rapid electrophysiological effects suggest STAT3 may be involved in modifying the activity of K+ channels.
Paper: Synergistic Interaction between Leptin and Cholecystokinin in the Rat Nodose Ganglia Is Mediated by PI3K and STAT3 Signaling Pathways. Andrea Heldsinger, et al. J Biol Chem. 2011 Apr 1;286(13):11707-11715. PMC3064222, F9
Pathway figure: Proposed signal transduction pathways in NG following receptor activation with leptin and CCK-8
